4 reactions in ModelSEED biochemistry, ordered through shared intermediates.

1. rxn00527 | L-tyrosine:2-oxoglutarate aminotransferase | 2-Oxoglutarate + L-Tyrosine <=> L-Glutamate + p-hydroxyphenylpyruvate | EC 2.6.1.1, 2.6.1.5, 2.6.1.57, 2.6.1.9; dG'0 0.1 +/- 0.0 kcal/mol (openTECR)
2. rxn00033 | 4-hydroxyphenylpyruvate:oxygen oxidoreductase (decarboxylating) | O2 + 2 p-hydroxyphenylpyruvate => 2 CO2 + 2 4-Hydroxyphenylacetate | EC 1.2.3.13
3. rxn05061 | 4-hydroxyphenylacetate carboxy-lyase | H+ + 4-Hydroxyphenylacetate => CO2 + p-Cresol | EC 4.1.1.83
4. rxn17205 | 4-hydroxyphenylpyruvate:oxygen oxidoreductase (decarboxylating) | O2 + 2 H+ + p-hydroxyphenylpyruvate => H2O + CO2 + 4-Hydroxyphenylacetate | EC 1.2.3.13

The MetaCyc pathway above is L-tyrosine degradation IV (to 4-methylphenol).
Classes: L-tyrosine Degradation; Proteinogenic Amino Acid Degradation; Amino Acid Degradation; Degradation/Utilization/Assimilation
Contains: 4-hydroxyphenylpyruvate biosynthesis; L-tyrosine degradation II